Caption: Target genes, Gnas, Got2 and Snord32a, following tenofovir exposure of primary osteoclasts. A. Gnas or stimulatory G-protein alpha subunit (GαS) is a key part of the classic signal transduction pathway linking receptor-ligand interactions with the activation of adenylate cyclase and a variety of cellular responses (including the MEK-Erk signaling pathway). B. Got2 (glutamate oxaloacetate transaminase 2) is a mitochondrial enzyme involved in energy transduction, specifically amino acid metabolism as well as the urea and tricarboxylic acid cycles. C. Snord32a (small nucleolar RNA, C/D box 32A) is a member of the small nucleolar RNA (snoRNA) group of highly abundant, non-polyadenylated, non-coding transcripts. The C/D box snoRNAs are associated with methylation, and specifically guide site-specific 2′-O-methylation of RNAs, which impact gene expression.
Paper: Downregulation of Gnas, Got2 and Snord32a following tenofovir exposure of primary osteoclasts. Iwen F. Grigsby, et al. Biochem Biophys Res Commun. ;391(3):1324-1329. PMC2812596, Figure 2
Pathway figure: Target genes, Gnas, Got2 and Snord32a, following tenofovir exposure of primary osteoclasts
